Regulon: T-box(Gly) regulon
Species: Streptococcus thermophilus CNRZ1066
Database: RegPrecise 3
Biological process: Amino acid metabolism
Effector: Gly-tRNA
Regulator family: RF00230
Regulog: T-box(Gly) - Streptococcaceae
Regulator type: RNA regulatory element
Size: 1 genes in 1 operons
Method: comparative genomics reconstruction; positions are relative to the first gene's start codon

Regulated operons:
- glyQ. Element: TGATAAGAAAGAAGA... at -233 (score 51.3). Genes: glyQ (str0505): Glycyl-tRNA synthetase alpha chain (EC 6.1.1.14).
